Curated chemical-gene interactions, Comparative Toxicogenomics Database
Organism: Rattus norvegicus

The compound results in increased expression of mRNA:
- Avp, Crh (PMID 10718921)
- Bax (PMID 12003908)
- Pomc (PMID 10978654)

The compound results in decreased activity of protein:
- Aldh2 (PMID 14690875)

The compound results in increased expression of protein:
- Fos (PMID 26298003)

Interactions in context:
- the compound affects the reaction [Ethanol affects the expression of ALDH2 protein] (PMID 31550440)
- the compound affects the reaction [[lead acetate results in increased abundance of Lead] affects the reaction [Ethanol affects the expression of ALDH2 protein]] (PMID 31550440)
- the compound affects the reaction [[lead acetate results in increased abundance of Lead] which affects the expression of ALDH2 protein] (PMID 31550440)
- [Ethanol co-treated with the compound] results in increased expression of AVP mRNA (PMID 11139417)
- [Ethanol co-treated with the compound] results in increased expression of BCL2 mRNA (PMID 12003908)
- [Ethanol co-treated with the compound] results in decreased expression of CDKN1A mRNA (PMID 12003908)
- the compound affects the reaction [Ethanol results in decreased expression of CHAT mRNA] (PMID 17045751)
- the compound affects the reaction [Ethanol results in decreased expression of CHAT protein] (PMID 17045751)
- [the compound co-treated with Ethanol] results in increased expression of CRH mRNA (PMID 16375214)
- [Ethanol co-treated with the compound] results in increased expression of CRH mRNA (PMID 11139417)
- [Acetaldehyde co-treated with the compound] results in increased expression of FOS protein (PMID 26298003)
- Acetaldehyde promotes the reaction [the compound results in increased expression of FOS protein] (PMID 26298003)
- candesartan inhibits the reaction [[Acetaldehyde co-treated with the compound] results in increased expression of FOS protein] (PMID 26298003)
- candesartan inhibits the reaction [Acetaldehyde promotes the reaction [the compound results in increased expression of FOS protein]] (PMID 26298003)
- the compound inhibits the reaction [Ethanol results in increased expression of IGFBP1 mRNA] (PMID 12394292)
- [the compound co-treated with Ethanol] results in increased expression of MYC mRNA (PMID 12876071)
- [Ethanol co-treated with the compound] results in increased expression of NPPA mRNA (PMID 10905996)
- [the compound co-treated with Ethanol] results in increased expression of POMC mRNA (PMID 16375214)
- [Ethanol co-treated with the compound] results in decreased expression of POMC mRNA (PMID 16375214)
- [Ethanol co-treated with the compound] results in increased expression of POMC mRNA (PMID 11139417)
- the compound promotes the reaction [Ethanol results in decreased activity of PPARA protein] (PMID 11022051)
- [Acetaldehyde co-treated with the compound] results in increased activity of REN protein (PMID 26298003)
- [Ethanol co-treated with the compound] results in increased expression of TP53 mRNA (PMID 12003908)

Effects on cell and tissue processes:
- the compound promotes the reaction [[[lead acetate results in increased abundance of Lead] which results in increased drinking behavior] which results in increased uptake of Ethanol] (PMID 31550440)
- the compound results in increased drinking behavior (PMID 31550440)
- [the compound results in increased drinking behavior] which results in increased uptake of Ethanol (PMID 31550440)
- [Ethanol co-treated with the compound] results in increased locomotion involved in locomotory behavior, in Ventral Tegmental Area (PMID 23643753)
- the compound promotes the reaction [Ethanol results in decreased NF-kappaB binding], in Pancreas, Acinar Cells (PMID 11781286)
- [Ethanol co-treated with the compound] affects phospholipid biosynthetic process, in Muscle, Skeletal (PMID 12850777)

Compound: Cyanamide (MeSH D003484)
